Endosulfan
Physella acuta, Comparative Toxicogenomics Database, MeSH D004726

Endosulfan results in increased expression of mRNA:
- CYP2U1 (PMID 32398709)
